Organism: Homo sapiens
Modification: ubiquitination

Substrates and sites (the sources may list a subunit or partner of the modifying enzyme):
1. CRTC2: Lys212 [SIGNOR; PMID 17805301]; Lys629 [SIGNOR; PMID 17805301]
2. DEK: Lys57 [SIGNOR; PMID 25278611]; Lys84 [SIGNOR; PMID 25278611]; Lys137 [SIGNOR; PMID 25278611]; Lys284 [SIGNOR; PMID 25278611]; Lys331 [SIGNOR; PMID 25278611]; Lys344 [SIGNOR; PMID 25278611]; Lys349 [SIGNOR; PMID 25278611]
3. RAD51: Lys58 [SIGNOR; PMID 25585578]; Lys64 [SIGNOR; PMID 25585578]

Enzyme: RBX1
Protein name: E3 ubiquitin-protein ligase RBX1